NCAPH: innate immunity interactions
Curated in InnateDB. Organism: Homo sapiens.

NCAPH interacts with Stat3 (physical association). pull down, epithelial cell, embryonic kidney cell line, PMID 24013128